TCF19 (transcription factor 19)
Signalling relations curated in SPIKE. Organism: Homo sapiens.

Upstream: ATM regulates (effect not stated) TCF19 by phosphorylation [Matsuoka 2007, PMID 17525332]